Reaction: butanoyl-CoA + cyclohexane-1-carboxylate = butanoate + cyclohexane-1-carbonyl-CoA
Mass and charge balanced.
Compounds:
- butanoyl-CoA (MNXM1104300; chebi:57371), C25H38N7O17P3S, charge -4, SMILES CCCC(=O)SCCNC(=O)CCNC(=O)[C@H](O)C(C)(C)COP(=O)([O-])OP(=O)([O-])OC[C@H]1O[C@@H](N2C=NC3=C2N=CN=C3N)[C@H](O)[C@@H]1OP(=O)([O-])[O-]
- cyclohexane-1-carboxylate (MNXM8476; chebi:27804), C7H11O2, charge -1, SMILES O=C([O-])C1CCCCC1
- butanoate (MNXM458; chebi:17968), C4H7O2, charge -1, SMILES CCCC(=O)[O-]
- cyclohexane-1-carbonyl-CoA (MNXM5111; chebi:76271), C28H42N7O17P3S, charge -4, SMILES CC(C)(COP(=O)([O-])OP(=O)([O-])OC[C@H]1O[C@@H](N2C=NC3=C2N=CN=C3N)[C@H](O)[C@@H]1OP(=O)([O-])[O-])[C@@H](O)C(=O)NCCC(=O)NCCSC(=O)C1CCCCC1

The same reaction in each source database:
- Rhea: cyclohexane-1-carboxylate + butanoyl-CoA = cyclohexane-1-carbonyl-CoA + butanoate

Names: succinyl-CoA:cyclohexane-1-carboxylate CoA transferase
EC numbers: 2.3.1.315 (succinyl-CoA:cyclohexane-1-carboxylate CoA transferase)
Source identifiers: Rhea 79179
MetaNetX MNXR202986
